# Canopy FGF signaling regulators
Organism: Homo sapiens
Source: HGNC, mainclass

Members (4):
1. CNPY1, CNPY2, CNPY3, CNPY4